Reaction: (3S)-hydroxyhexadecanoyl-CoA (MNXM1364270) [side 1] = (3S)-hydroxyhexadecanoyl-CoA (MNXM1364270) [side 2]
Mass and charge balanced. Transport between compartments.
Compounds:
- (3S)-hydroxyhexadecanoyl-CoA (MNXM1364270; chebi:62613), C37H62N7O18P3S, charge -4, SMILES CCCCCCCCCCCCC[C@H](O)CC(=O)SCCNC(=O)CCNC(=O)[C@H](O)C(C)(C)COP(=O)([O-])OP(=O)([O-])OC[C@H]1O[C@@H](N2C=NC3=C2N=CN=C3N)[C@H](O)[C@@H]1OP(=O)([O-])[O-]

The same reaction in each source database:
- ModelSEED: (S)-3-Hydroxyhexadecanoyl-CoA [inside] = (S)-3-Hydroxyhexadecanoyl-CoA [outside]

Names: R_Intracellular__S__3_Hydroxyhexadecanoyl_CoA__transport_between_cytosol_and_peroxisome; R_Intracellular_S__3_Hydroxyhexadecanoyl_CoA__transport; R_cxTrasport_C05258

Source identifiers: ModelSEED rxn31573
MetaNetX MNXR188228
